Reaction: D-arabinose:NADP+ 1-oxidoreductase
KEGG reaction R01575

Equation:
D-Arabinose + NADP+ <=> D-Arabinono-1,4-lactone + NADPH + H+

Compounds:
  NADPH (C00005, C21H30N7O17P3)
  NADP+ (C00006, C21H29N7O17P3)
  H+ (C00080, H)
  D-Arabinose (C00216, C5H10O5)
  D-Arabinono-1,4-lactone (C00652, C5H8O5)

Substrate-product pairs:
  NADPH / NADP+ (RC00001)
  D-Arabinose / D-Arabinono-1,4-lactone (RC00187)

Pathways:
  Ascorbate and aldarate metabolism (map00053)
  Metabolic pathways (map01100)

Enzymes:
  D-arabinose 1-dehydrogenase [NAD(P)+] (EC 1.1.1.117)
  D-arabinose 1-dehydrogenase (NADP+) (EC 1.1.1.427)

Orthologs:
  D-arabinose 1-dehydrogenase (ARA1, K00063): budding yeast ARA1
  D-arabinose 1-dehydrogenase (NADP+) (araDH, K19590)

Comment:
  NAD+ (see R01574)

Cross-references:
  RHEA: 21895
